octanoyl-CoA:protein transferase
KEGG ortholog K23750
Symbol: LIP3, AIM22
EC: 2.3.1.-

Reactions catalysed
- Octanoyl-CoA + Lipoyl-carrier protein E2 <=> [Lipoyl-carrier protein E2]-N6-octanoyl-L-lysine + CoA (R12431)

Pathways
- Lipoic acid metabolism (map00785)
- Metabolic pathways (map01100)
- Biosynthesis of cofactors (map01240)

Modules
- Lipoic acid biosynthesis, octanoyl-CoA => dihydrolipoyl-E2 (M00884)

Genes in model organisms
- Saccharomyces cerevisiae (budding yeast): AIM22

Cross-references
- COG: COG0095

References
- Schonauer MS et al. Lipoic acid synthesis and attachment in yeast mitochondria. J Biol Chem 284:23234-42 (2009) doi:10.1074/jbc.M109.015594
- Hermes FA and Cronan JE. The role of the Saccharomyces cerevisiae lipoate protein ligase homologue, Lip3, in lipoic acid synthesis. Yeast 30:415-27 (2013) doi:10.1002/yea.2979
